Pathway figure: Interaction of stromal derived factor-1 (SDF-1), Hmox1, and endothelial nitric oxide synthase (eNOS) in response to vascular injury
Paper: Heme Oxygenases in Cardiovascular Health and Disease. Anita Ayer, et al. Physiol Rev. 2016 Oct;96(4):1449-1508. PMC5504454, F7
Candidate Homo sapiens genes, from OCR of the figure and alias matching: PIK3CD, PIK3R5, PIK3CA, PIK3CB, PIK3CG, HMOX1, PIK3R3, VASP, PIK3R4, NOS3, AKT2, CXCL12, PIK3R6, AKT3, AKT1

Caption: Interaction of stromal derived factor-1 (SDF-1), Hmox1, and endothelial nitric oxide synthase (eNOS) in response to vascular injury. Vascular injury, e.g., wounding or ischemia (), results in the release of SDF-1 and subsequent induction of the phosphatidylinositol-4,5-bisphosphate 3-kinase/RAC-alpha serine/threonine-protein kinase/eNOS (PI3K/Akt/eNOS) pathway in bone marrow stromal cells. NO and Hmox1 (, , ) are critical for the mobilization of endothelial progenitor cells (EPC) from the bone marrow to the circulation. In circulating EPC, Hmox1 and eNOS release CO and NO, respectively, which induce phosphorylation of vasodilator-stimulated phosphoprotein (VASP) and its redistribution to the leading edge of the cells (). This promotes migration and vascular repair. In addition, there is also evidence suggesting that Hmox1 regulates SDF-1 expression (, ).
